Organism: Homo sapiens
Type: enzyme
Location: Cytoplasmic
General function: Involved in hydrolase activity
Specific function: A phosphoprotein + H(2)O = a protein + phosphate
Domains: Metallophos (PF00149)

Associated metabolites:
Calcium; Phosphate; Water

Gene Ontology:
Function: catalytic activity; hydrolase activity

References:
PMID 14702039, PMID 11181995

Protein: Serine/threonine-protein phosphatase (gene PPP2CA, UniProt B3KUN1, HMDBP10471, locus 5q31.1)